Reaction: Nucleoside-Diphosphates + H2O = nucleoside 5'-phosphate + phosphate
Mass and charge balanced.
Compounds:
- Nucleoside-Diphosphates (MNXM588202; seedM:cpd27685), C5H8O9P2*2, charge -2, SMILES [*][C@@H]1[C@H](O)[C@@H](COP(=O)([O-])OP(=O)([O-])O)O[C@H]1[*]
- H2O (WATER; mnx:WATER), H2O, charge 0, SMILES [H]O[H]
- nucleoside 5'-phosphate (MNXM737906; chebi:16701), C5H9O6P*2, charge 0, SMILES [*][C@@H]1[C@H](O)[C@@H](COP(=O)(O)O)O[C@H]1[*]
- phosphate (MNXM9; chebi:43474), HO4P, charge -2, SMILES [H]OP(=O)([O-])[O-]

The same reaction in each source database:
- ModelSEED: H2O + Nucleoside-Diphosphates = Phosphate + 2 H+ + Nucleoside-Monophosphates

Names: NDPase; ADPase; CDPase; GDPase; IDPase; NUCLEOSIDE-DIPHOSPHATASE-RXN.c; UDPase; adenosine diphosphatase; adenosinepyrophosphatase; guanosine 5'-diphosphatase; guanosine diphosphatase; inosine 5'-diphosphatase; inosine diphosphatase; nucleoside 5'-diphosphatase; nucleoside diphosphate phosphatase; nucleoside diphosphate phosphohydrolase; nucleoside-diphosphatase; nucleoside-diphosphate phosphohydrolase; thiaminpyrophosphatase; type B nucleoside diphosphatase; type L nucleoside diphosphatase; uridine 5'-diphosphatase; uridine diphosphatase
EC numbers: 3.6.1.6 (nucleoside diphosphate phosphatase)
Source identifiers: ModelSEED rxn20462
MetaNetX MNXR175608
